Reaction: pimeloyl-[acyl-carrier protein]-methyl-ester hydrolase
KEGG reaction R09725

Equation
Pimeloyl-[acyl-carrier protein] methyl ester + H2O <=> Pimeloyl-[acyl-carrier protein] + Methanol

Compounds
- H2O (C00001, H2O)
- Methanol (C00132, CH4O)
- Pimeloyl-[acyl-carrier protein] (C19845, C7H11O3SR)
- Pimeloyl-[acyl-carrier protein] methyl ester (C19846, C8H13O3SR)

Substrate-product pairs
- Pimeloyl-[acyl-carrier protein] / Pimeloyl-[acyl-carrier protein] methyl ester (RC00460)
- Methanol / Pimeloyl-[acyl-carrier protein] methyl ester (RC00461)

Pathways
- Biotin metabolism (map00780)
- Metabolic pathways (map01100)
- Biosynthesis of cofactors (map01240)

Modules
- Pimeloyl-ACP biosynthesis, BioC-BioH pathway, malonyl-ACP => pimeloyl-ACP (M00572)

Enzymes
- pimelyl-[acyl-carrier protein] methyl ester esterase (EC 3.1.1.85)

Orthologs
- pimeloyl-[acyl-carrier protein] methyl ester esterase (bioH, K02170): E. coli bioH
- pimeloyl-[acyl-carrier protein] methyl ester esterase (bioG, K09789)
- pimeloyl-[acyl-carrier protein] methyl ester esterase (bioK, K19560)
- pimeloyl-[acyl-carrier protein] methyl ester esterase (bioJ, K19561)

Cross-references
- RHEA: 42703
